Curated chemical-gene interactions, Comparative Toxicogenomics Database
Organism: Mytilus trossulus

The compound results in decreased activity of protein:
- ACHE (PMID 20390930)

Compound: Carbofuran (MeSH D002235)
